MNXR100616: Carnitine O-palmitoyltransferase

Reaction: hexacosanoyl-CoA (MNXM1103880) + (R)-carnitine (MNXM1105737) = CoA (MNXM727276) + Hexacosanoyl Carnitine (MNXM8714)
Mass and charge balanced.

The same reaction in each source database:
- BiGG HEXCCPT1 (Carnitine O-palmitoyltransferase): Coenzyme A + Hexacosanoyl carnitine = L-Carnitine + Hexacosanoyl CoA  n C260CoA  C47H82N7O17P3S
- BiGG HEXCCPT2 (Carnitine transferase): L-Carnitine + Hexacosanoyl CoA  n C260CoA  C47H82N7O17P3S = Coenzyme A + Hexacosanoyl carnitine
